A biosynthetic gene cluster
Organism: Streptomyces achromogenes subsp. streptozoticus (NCBI taxon 285532)
Biosynthetic class: other
Locus: MK440296.1, positions 1-30920. Evidence linking the locus to the compound: Enzymatic assays
Annotation: completeness unknown, quality questionable.

Genes, in cluster order
- QBF29316.1 (386 aa, + strand): RNA polymerase sigma factor SigA
- QBF29317.1 (642 aa, - strand): ABC transporter ATP-binding protein. predicted role: transport
- QBF29318.1 (595 aa, - strand): ABC transporter ATP-binding protein. predicted role: transport
- QBF29319.1 (473 aa, - strand): xylulose kinase. predicted role: biosynthetic, additional
- QBF29320.1 (97 aa, - strand): phosphoglyceromutase
- QBF29321.1 (133 aa, + strand): ATP synthase subunit b
- QBF29322.1 (564 aa, + strand): pentatricopeptide repeat-containing protein
- QBF29323.1 (68 aa, - strand): ribonuclease
- QBF29324.1 (178 aa, + strand): tRNA-2-methylthio-N(6)-dimethylallyladenosine synthase
- stzA (QBF29325.1; 197 aa, + strand): RNA polymerase sigma-H factor. predicted role: regulatory
- stzB (QBF29326.1; 266 aa, + strand): methylated-DNA--protein-cysteine methyltransferase
- stzC (QBF29327.1; 181 aa, + strand): methylated-DNA--protein-cysteine methyltransferase
- stzD (QBF29328.1; 255 aa, + strand): proline hydroxylase
- stzE (QBF29329.1; 339 aa, + strand): protein arginine N-methyltransferase. predicted role: biosynthetic, additional; domains PCMT
- stzF (QBF29330.1; 471 aa, + strand): cupin domain-containing diiron protein
- stzG (QBF29331.1; 121 aa, + strand): Rieske domain-containing protein
- stzH (QBF29332.1; 416 aa, + strand): argininosuccinate lyase. predicted role: biosynthetic, additional; domains ATP-grasp_3, ATP-grasp
- stzI (QBF29333.1; 431 aa, + strand): MFS-type transporter. predicted role: transport
- stzJ (QBF29334.1; 318 aa, + strand): putative alpha/beta hydrolase. predicted role: biosynthetic, additional
- stzK (QBF29335.1; 424 aa, + strand): ATP-dependent N-fumaramoyl-DAP-amino acid ligase. predicted role: biosynthetic, additional
- stzL (QBF29336.1; 210 aa, + strand): putative membrane protein. predicted role: transport
- stzM (QBF29337.1; 678 aa, - strand): regulatory protein AfsR. predicted role: regulatory
- QBF29338.1 (420 aa, + strand): putative hydrolase. predicted role: biosynthetic, additional
- QBF29339.1 (475 aa, + strand): multidrug resistance protein. predicted role: transport
- QBF29340.1 (435 aa, + strand): serine/threonine-protein kinase. predicted role: regulatory; domains Pkinase
- QBF29341.1 (247 aa, - strand): nitrate regulatory protein

References: PMID 30763082, doi:10.3390/ijms13055751

This cluster makes streptozotocin (MIBiG BGC0002294).

Compounds
- streptozotocin: also called streptozocin; SMILES CN(N=O)C(=O)N[C@H]1C(O)O[C@H](CO)[C@@H](O)[C@@H]1O; bioactivity: cytotoxic at 1.0 milimolar; database ids npatlas:NPA032744